An enzyme class
Reactions measured:
- 2 Ferricytochrome c + L-Galactono-1,4-lactone <-> L-Ascorbate + 2 Ferrocytochrome c
- 2 Cytochrome c + L-Galactono-1,4-lactone <-> L-Ascorbate + 2 Reduced cytochrome c
- 2 Ferricytochrome c + L-Galactono-1,4-lactone <-> 2 H+ + L-Ascorbate + 2 Ferrocytochrome c
- 2 Ferricytochrome c + L-Gulono-1,4-lactone <-> 2 H+ + L-Ascorbate + 2 Ferrocytochrome c
- L-Galactono-1,4-lactone + 2 Phenazine methosulfate <-> L-Ascorbate + 2 Reduced phenazine methosulfate
- L-Galactono-1,4-lactone + 1,4-Benzoquinone <-> L-Ascorbate + Hydroquinone

EC 1.3.2.3, L-galactonolactone dehydrogenase (SABIO-RK enzyme)
Other names: L-galactono-1,4-lactone:ferricytochrome-c oxidoreductase; galactonolactone dehydrogenase; L-galactono-gamma-lactone dehydrogenase; L-galactono-gamma-lactone:ferricytochrome-c oxidoreductase; GLDHase; GLDase
Class: Oxidoreductases > Acting on the CH-CH group of donors > With a cytochrome as acceptor